Organism: Methylococcus capsulatus (strain ATCC 33009 / NCIMB 11132 / Bath)

Member: Glycogen synthase 1, gene glgA1 (MCA1476), UniProt Q608L4, EC 2.4.1.21
  [(1->4)-alpha-D-glucosyl](n) + ADP-alpha-D-glucose = [(1->4)-alpha-D-glucosyl](n+1) + ADP + H(+) [RHEA:18189]
  Evidence for the pathway: by sequence model
Member: Glycogen synthase 2, gene glgA2 (MCA2606), UniProt Q604D9, EC 2.4.1.21
  [(1->4)-alpha-D-glucosyl](n) + ADP-alpha-D-glucose = [(1->4)-alpha-D-glucosyl](n+1) + ADP + H(+) [RHEA:18189]
  Function: Synthesizes alpha-1,4-glucan chains using ADP-glucose.
  Evidence for the pathway: by sequence model
Member: 1,4-alpha-glucan branching enzyme GlgB, gene glgB (MCA1475), UniProt Q608L5, EC 2.4.1.18
  Transfers a segment of a (1->4)-alpha-D-glucan chain to a primary hydroxy group in a similar glucan chain.
  Function: Catalyzes the formation of the alpha-1,6-glucosidic linkages in glycogen by scission of a 1,4-alpha-linked oligosaccharide from growing alpha-1,4-glucan chains and the subsequent attachment of the oligosaccharide to the alpha-1,6 position.
  Evidence for the pathway: by sequence model
Member: Glucose-1-phosphate adenylyltransferase, gene glgC (MCA1474), UniProt Q608L6, EC 2.7.7.27
  alpha-D-glucose 1-phosphate + ATP + H(+) = ADP-alpha-D-glucose + diphosphate [RHEA:12120]
  Function: Involved in the biosynthesis of ADP-glucose, a building block required for the elongation reactions to produce glycogen. Catalyzes the reaction between ATP and alpha-D-glucose 1-phosphate (G1P) to produce pyrophosphate and ADP-Glc.
  Evidence for the pathway: by sequence model

Pathway: glycogen biosynthesis (glycan biosynthesis) in Methylococcus capsulatus (strain ATCC 33009 / NCIMB 11132 / Bath).
